# PLA2G4D, phospholipase A2, group IVD (cytosolic) (Homo sapiens)

Lipid-related gene in the LIPID MAPS Proteome Database (LMP000830). Gene ID 283748. UniProt Q86XP0.

Synonyms: cPLA2delta
Alternate names: cytosolic phospholipase A2 delta; cPLA2-delta; phospholipase A2 group IVD; phospholipase A2 delta, cytosolic
Map Location: 15q15.1
EC Number: 3.1.1.4
Summary: The phospholipase A2 enzyme family, including PLA2G4D, catalyze the hydrolysis of glycerophospholipids at the sn-2 position and then liberate free fatty acids and lysophospholipids (Chiba et al., 2004 [PubMed 14709560]).[supplied by OMIM, Jun 2009]
Catalytic Activity: Phosphatidylcholine + H(2)O = 1- acylglycerophosphocholine + a carboxylate.
Enzyme Regulation: Stimulated by cytosolic Ca(2+).
Function: Calcium-dependent phospholipase A2 that selectively hydrolyzes glycerophospholipids in the sn-2 position. Not arachidonic acid-specific but has linoleic acid-specific activity. May play a role in inflammation in psoriatic lesions.
Similarity: Contains 1 C2 domain. {ECO
Similarity: Contains 1 PLA2c domain. {ECO
Subcellular Location: Cytoplasm, cytosol. Cytoplasmic vesicle membrane {ECO
Tissue Specificity: Expressed in stratified squamous epithelia, such as those in skin and cervix, but not in other tissues. Strongly expressed in the upper spinous layer of the psoriatic epidermis, expressed weakly and discontinuously in atopic dermatitis and mycosis fungoides, and not detected in the epidermis of normal skin.
KEGG pathways: Inflammatory mediator regulation of TRP channels; Oxytocin signaling pathway; Platelet activation; Ras signaling pathway
GO function: metal ion binding (IEA); phospholipase A2 activity (IEA)
GO process: glycerophospholipid biosynthetic process (TAS); phosphatidic acid biosynthetic process (TAS); phosphatidylcholine acyl-chain remodeling (TAS); phosphatidylethanolamine acyl-chain remodeling (TAS); phosphatidylglycerol acyl-chain remodeling (TAS); phosphatidylinositol acyl-chain remodeling (TAS); phosphatidylserine acyl-chain remodeling (TAS); phospholipid catabolic process (IEA); phospholipid metabolic process (TAS); small molecule metabolic process (TAS)
GO component: cytoplasmic vesicle (IEA); cytosol (TAS); membrane (IEA)
Domains: Acyl transferase/acyl hydrolase/lysophospholipase; C2 domain; Lysophospholipase, catalytic domain